Pathway: L-arginine biosynthesis
Organism: Xanthomonas oryzae pv. oryzae (strain PXO99A)

Class: Amino-acid biosynthesis

Sub-pathway: L-arginine from L-ornithine and carbamoyl phosphate
Step 3 of 3: Argininosuccinate lyase, gene argH (PXO_00346), UniProt B2SHW2, EC 4.3.2.1
  2-(N(omega)-L-arginino)succinate = fumarate + L-arginine [RHEA:24020]
  Location: Cytoplasm
  Evidence for the pathway: by sequence model
